# U6 snRNA m6A methyltransferase
EC 2.1.1.346
Class: Transferases > Transferring one-carbon groups > Methyltransferases
Systematic name: S-adenosyl-L-methionine:adenine in U6 snRNA methyltransferase
Also called: METTL16 (gene name)

Reaction
  S-adenosyl-L-methionine + adenine in U6 snRNA = S-adenosyl-L-homocysteine + N6-methyladenine in U6 snRNA

Reactions in KEGG
  S-Adenosyl-L-methionine + Adenine in U6 snRNA <=> S-Adenosyl-L-homocysteine + N6-Methyladenine in U6 snRNA (R11953)

Substrates
  S-adenosyl-L-methionine; adenine in U6 snRNA

Products
  S-adenosyl-L-homocysteine; N6-methyladenine in U6 snRNA

Comment
  This enzyme, found in vertebrates, methylates a specific adenine in a hairpin structure of snRNA. The effects of the binding of the methyltransferase to its substrate is important for the regulation of the activity of an isoform of EC 2.5.1.6, methionine adenosyltransferase, that produces S-adenosyl-L-methionine [1,2]. The enzyme also binds (and maybe methylates) the lncRNAs XIST and MALAT1 as well as a number of pre-mRNAs at specific positions often found in the intronic regions [2].

Orthologs
  U6 snRNA m6A methyltransferase (METTL16, METT10D, K11393): human METTL16; Arabidopsis FIO1

History
  EC 2.1.1.346 created 2018

References
  Pendleton KE et al. The U6 snRNA m(6)A Methyltransferase METTL16 Regulates SAM Synthetase Intron Retention. Cell 169:824-835.e14 (2017) PMID:28525753
  Warda AS et al. Human METTL16 is a N(6)-methyladenosine (m(6)A) methyltransferase that targets pre-mRNAs and various non-coding RNAs. EMBO Rep 18:2004-2014 (2017) PMID:29051200
